BLA_0143 regulon
Bifidobacterium animalis subsp. lactis AD011, RegPrecise 3

Biological process: Carbohydrate metabolism
Regulator family: LacI
Regulator locus tag: BLA_0143
Regulog: BLA_0143 - Bifidobacteriaceae
Regulator type: Transcription factor
Size: 4 genes in 3 operons
Method: comparative genomics reconstruction; positions are relative to the first gene's start codon

Regulated operons:
- SSF53850-PF04854. Site: TATATTAAGCGGTTAAGTCA at -224 (score 5.9). Genes: SSF53850 (BLA_0145): Periplasmic binding protein-like II superfamily; PF04854 (BLA_0144): Protein of unknown function, DUF624.
- BLA_0147. Site: CGACTTAAGCGCTTCAGTGA at -199 (score 5.7). Genes: BLA_0147: N-acylglucosamine 2-epimerase (EC 5.1.3.8).
- bmnA. Site: GAACTTAAGCGCTTGATAAA at -134 (score 5.6). Genes: bmnA (BLA_0142): Beta-mannosidase (EC 3.2.1.25).
